Foxp1 (forkhead box P1)
Mus musculus, TRRUST v2

Content: regulatory links found by sentence-based text mining and checked by hand

Activated targets (4):
- Fgf20 (fibroblast growth factor 20): PMID 20713518
- Fgf16 (fibroblast growth factor 16): PMID 20713518
- Fgf3 (fibroblast growth factor 3): PMID 20713518
- Fgf17 (fibroblast growth factor 17): PMID 20713518

Repressed targets (1):
- Scgb1a1 (secretoglobin, family 1A, member 1): PMID 11358962

Targets, direction not stated (1):
- Lhx3 (LIM homeobox protein 3): PMID 19797899
